Reaction: H2O + Cyclohexylsulfamate <-> Sulfate + Cyclohexylamine (SABIO-RK)
Pathways: Caprolactam degradation; Microbial metabolism in diverse environments
KEGG Reaction: R02564